Long-Term Outcomes and Practical Considerations in the Pharmacological Management of Tyrosinemia Type 1
Long-Term Outcomes and Practical Considerations in the Pharmacological Management of Tyrosinemia Type 1. Willem G. van Ginkel, et al. Paediatr Drugs. 2019;21(6):413-426. PMC6885500, Fig. 1

Phenylalanine and tyrosine degradation pathway is shown with the different enzymes and corresponding associated metabolic disorders, namely phenylketonuria (PKU), tyrosinemia type 2 (TT2), tyrosinemia type 3 (TT3), hawkinsinuria, alkaptonuria (AKU), maleylacetoacetate isomerase deficiency (MAAID), and tyrosinemia type 1 (TT1)

Text mining of the figure suggests these Homo sapiens genes: HGD
